Integrins
Organism: Homo sapiens
Source: HPMR, mainclass

Members (25):
ITGA10, ITGA11, ITGA2B, ITGA3, ITGA4, ITGA5, ITGA6, ITGA7, ITGA8, ITGA9, ITGAD, ITGAE, ITGAL, ITGAM, ITGAV, ITGAX, ITGB1BP1, ITGB2, ITGB3, ITGB4, ITGB5, ITGB6, ITGB7, ITGB8, ITGBL1